Organism: Homo sapiens
Source: Surfaceome, subclasses

Members (5):
1. TM4SF1, TM4SF18, TM4SF20, TM4SF4, TM4SF5

Category: TetraspaninL6;Unknown_function